Pathway figure: Schematic representation demonstrating the mechanism by which silibinin inhibits NSCLC metastasis via the EGFR/LOX signaling pathway
Paper: Silibinin Inhibits NSCLC Metastasis by Targeting the EGFR/LOX Pathway. Xiaoying Hou, et al. Front Pharmacol. 2018;9:21. PMC5809401, FIGURE 9
Text mining of the figure suggests these Homo sapiens genes: EGF, EGFR, LOX

Caption: A schematic representation demonstrating the mechanism by which silibinin inhibits NSCLC metastasis via the EGFR/LOX signaling pathway.
